Klf6 (Kruppel-like transcription factor 6)
Mus musculus, TRRUST v2

Content: regulatory links found by sentence-based text mining and checked by hand

Activated targets (1):
- Cdkn1a (cyclin dependent kinase inhibitor 1A): PMID 15064720

Repressed targets (1):
- Pttg1 (pituitary tumor-transforming gene 1): PMID 20116377

Targets, direction not stated (2):
- Asah1 (N-acylsphingosine amidohydrolase 1): PMID 16500425
- Serpinh1 (serine (or cysteine) peptidase inhibitor, clade H, member 1): PMID 12235161
